EC 4.1.1.5: acetolactate decarboxylase (BRENDA) (part 2 of 2)
Reaction: (2S)-2-hydroxy-2-methyl-3-oxobutanoate = (3R)-3-hydroxybutan-2-one + CO2

Protein in Staphylococcus aureus: studied in [Fuchs 2007, Zhang 2015]
Natural substrates and products in Staphylococcus aureus: (2S)-2-hydroxy-2-methyl-3-oxobutanoate -> (3R)-3-hydroxybutan-2-one + CO2 [Zhang 2015]
KM in Staphylococcus aureus: 0.0177 mM for (2S)-2-hydroxy-2-methyl-3-oxobutanoate (at pH 6.0 and 45°C) [Zhang 2015]
Source tissue in Staphylococcus aureus: anaerobic growth condition: NADH is regenerated by mixed acid and butanediol fermentation, as indicated by an elevated synthesis level of fermentation enzymes like lactate dehydrogenases (Ldh1 and Ldh2), alcohol dehydrogenases (AdhE and Adh), alpha-acetolactate decarboxylase (BudA1), acetolactate synthase (BudB), and acetoin reductase (SACOL0111) as well as an accumulation of fermentation products as lactate and acetate. [Fuchs 2007]
Variants in Staphylococcus aureus: K52D (the mutant has almost no variation on enzyme activity, but exhibits improved stability over pH 4.0-5.0 compared to the wild type enzyme) [Zhang 2015]; K52E (the mutant has almost no variation on enzyme activity, but exhibits improved stability over pH 4.0-5.0 compared to the wild type enzyme) [Zhang 2015]; N43D (the mutant has almost no variation on enzyme activity, but exhibits improved stability over pH 4.0-5.0 compared to the wild type enzyme) [Zhang 2015]; N43D/K52D (the mutant shows dramatically improved acidic stability with prolonged half-life of 3.5 h (compared to the wild type of 1.5 h) at pH 4.0) [Zhang 2015]
Subunits in Staphylococcus aureus: x * 28000, SDS-PAGE [Zhang 2015]
pH optimum in Staphylococcus aureus: 6 [Zhang 2015]
Temperature optimum in Staphylococcus aureus: 45 °C [Zhang 2015]
Temperature range in Staphylococcus aureus: 30-50 °C (more than 60% activity between 30 and 50°C) [Zhang 2015]
pH stability in Staphylococcus aureus: 4-9 (the wild type enzyme has a half-life of 1.5 h at pH 4.0. The enzyme retains more than 75 % activity at pH 7.0-9.0 after preincubation for 10 h, while the enzyme activity at pH 6.0 is 41% after 10 h and decreases much more rapidly at pH 5.0 after 2.5 h) [Zhang 2015]
Thermal stability in Staphylococcus aureus: the enzyme activity is nearly 90% at -20°C and about 80% from 0 to 35°C after 10 h, while rapid inactivation is observed over 45°C [Zhang 2015]
Cloning in Staphylococcus aureus: expressed in Bacillus subtilis strain WB600 [Zhang 2015]
Purification in Staphylococcus aureus: Ni-NTA column chromatography [Zhang 2015]
Names used in Staphylococcus aureus: alpha-Acetolactate decarboxylase [Fuchs 2007, Zhang 2015]; BudA1 [Fuchs 2007]; ALDC [Zhang 2015]

Protein in Streptococcus thermophilus: aldC (Q8L208) [Monnet 2003]
Natural substrates and products in Streptococcus thermophilus: (S)-2-hydroxy-2-methyl-3-oxobutanoate -> (R)-acetoin + CO2 (regulates leucine and valine biosynthesis by diverting the flux of alpha-acetolactate towards acetoin when branched-chain amino acids are present at a high concentration, involved in catabolism of pyruvate to acetoin, but less important function in vivo) [Monnet 2003]
Substrates and products in Streptococcus thermophilus: (S)-2-hydroxy-2-methyl-3-oxobutanoate -> (R)-acetoin + CO2 [Monnet 2003]; not: alpha-acetohydroxybutyrate [Monnet 2003]
Activators (+) in Streptococcus thermophilus: isoleucine (requirement for branched-chain amino acids, control of the pool of alpha-acetolactate by valine, leucine and isoleucine via allosteric activation, valine is more stimulatory than leucine and isoleucine) [Monnet 2003]; leucine (requirement for branched-chain amino acids, control of the pool of alpha-acetolactate by valine, leucine and isoleucine via allosteric activation, valine is more stimulatory than leucine and isoleucine) [Monnet 2003]; valine (requirement for branched-chain amino acids, control of the pool of alpha-acetolactate by valine, leucine and isoleucine via allosteric activation, valine is more stimulatory than leucine and isoleucine) [Monnet 2003]
Specific activity in Streptococcus thermophilus: 0.27 µmol/min/mg (culture in the presence of leucine and isoleucine) [Monnet 2003]; 0.472 µmol/min/mg (culture in the presence of leucine and valine) [Monnet 2003]
Variants in Streptococcus thermophilus: alpha-acetolactate decarboxylase-deficient mutant TIL865 [Monnet 2003]
pH optimum in Streptococcus thermophilus: 6 (assay at) [Monnet 2003]
Cloning in Streptococcus thermophilus: aldC gene, expression in Escherichia coli [Monnet 2003]

Protein in Acetobacter aceti: ssp. xylinum [Yamano 1994a, Yamano 1994b]; ALDC (Q53405) (Acetobacter aceti subsp. xylinum) [Cejnar 2016]
Natural substrates and products in Acetobacter aceti: (2S)-2-hydroxy-2-methyl-3-oxobutanoate -> (3R)-3-hydroxybutan-2-one + CO2 [Cejnar 2016]
Substrates and products in Acetobacter aceti: 2-Hydroxy-2-methyl-3-oxobutanoate -> (R)-3-Hydroxybutan-2-one + CO2 [Yamano 1994a, Yamano 1994b]
Cloning in Acetobacter aceti: expression in Saccharomyces cerevisiae [Yamano 1994a]; the gene was integrated in a ribosomal RNA gene of a brewer's yeast by co-transformation with an expression plasmid of G418-resistance gene [Yamano 1994b]; expressed in Saccharomyces cerevisiae [Cejnar 2016]
Names used in Acetobacter aceti: ALDC [Cejnar 2016]; alpha-Acetolactate decarboxylase [Cejnar 2016]

Protein in Lactococcus lactis subsp. lactis: 131 strains generate the enzyme and 13 do not [Godtfredsen 1984]; 38 strain generate the enzyme and 2 strains do not [Godtfredsen 1983]
Substrates and products in Lactococcus lactis subsp. lactis: 2-Hydroxy-2-methyl-3-oxobutanoate -> (R)-3-Hydroxybutan-2-one + CO2 [Godtfredsen 1984, Godtfredsen 1983]
pH optimum in Lactococcus lactis subsp. lactis: 6.5-7 [Godtfredsen 1984]
pH range in Lactococcus lactis subsp. lactis: 5.5-7.5 (pH 5.5: about 60% of maximal activity, pH 7.5: about 70% of maximal activity) [Godtfredsen 1984]
Temperature optimum in Lactococcus lactis subsp. lactis: 37 °C [Godtfredsen 1984]
Temperature range in Lactococcus lactis subsp. lactis: 20-50 °C (20°C: about 25% of maximal activity, 50°C: about 40% of maximal activity) [Godtfredsen 1984]

Protein in Lactobacillus delbrueckii subsp. lactis: 1 strain generates the enzyme and 1 strain does not [Godtfredsen 1983]; studied in [Nielsen 2010]
Substrates and products in Lactobacillus delbrueckii subsp. lactis: 2-Hydroxy-2-methyl-3-oxobutanoate -> (R)-3-Hydroxybutan-2-one + CO2 [Godtfredsen 1983]; (S)-2-hydroxy-2-methyl-3-oxobutanoate -> (R)-acetoin + CO2 [Nielsen 2010]
Cloning in Lactobacillus delbrueckii subsp. lactis: expressed in Escherichia coli YYC202(DE3) cells [Nielsen 2010]
Names used in Lactobacillus delbrueckii subsp. lactis: aldB [Nielsen 2010]

Protein in Saccharomyces cerevisiae: studied in [Dulieu 2000]
Natural substrates and products in Saccharomyces cerevisiae: (S)-2-hydroxy-2-methyl-3-oxobutanoate -> (R)-acetoin + CO2 [Dulieu 2000]
KM in Saccharomyces cerevisiae: kinetic data [Dulieu 2000]
Temperature range in Saccharomyces cerevisiae: temperature has a strong effect on the decarboxylation rate of alpha-acetolactate [Dulieu 2000]
Application in Saccharomyces cerevisiae: nutrition (use of enzyme allows the acceleration of beer fermentation/maturation because it shunts diacetyl formation, new process involving recoverable encapsulated enzyme) [Dulieu 2000]
Names used in Saccharomyces cerevisiae: ALDC [Dulieu 2000]

Protein in Bacillus subtilis 168: studied in [Ji 2018]; alsD (Q04777) [Shen 2016]
Natural substrates and products in Bacillus subtilis 168: (2R)-2-hydroxy-2-methyl-3-oxobutanoate -> (3R)-3-hydroxybutan-2-one + CO2 [Ji 2018]; (2S)-2-hydroxy-2-methyl-3-oxobutanoate -> (3R)-3-hydroxybutan-2-one + CO2 (best substrate) [Ji 2018]; (2S)-2-hydroxy-2-methyl-3-oxobutanoate -> (3R)-3-hydroxybutan-2-one + CO2 [Shen 2016]
Substrates and products in Bacillus subtilis 168: DL-2-hydroxy-2-methyl-3-oxobutanoate -> (3R)-3-hydroxybutan-2-one + CO2 [Ji 2018]

Protein in Bacillus sp. (in: Bacteria): studied in [Crout 1988, Drake 1987]
Substrates and products in Bacillus sp. (in: Bacteria): 2-Hydroxy-2-ethyl-3-oxobutanoate -> 3-Hydroxypentan-2-one + CO2 (both enantiomers) [Crout 1988]; 2-Hydroxy-2-methyl-3-oxobutanoate -> (R)-3-Hydroxybutan-2-one + CO2 [Crout 1988, Drake 1987]; the enzyme in D2O induces a D/H exchange in (R)-acetoin and not the (S)-isomer to give a deuteriated product with retention of configuration [Drake 1987]

Protein in Leuconostoc lactis NCW1: studied in [O'Sullivan 2001]
Natural substrates and products in Leuconostoc lactis NCW1: citrate metabolism [O'Sullivan 2001]
Substrates and products in Leuconostoc lactis NCW1: (S)-2-hydroxy-2-methyl-3-oxobutanoate -> (R)-acetoin + CO2 [O'Sullivan 2001]; ALD does not catalyze the direct production of diacetyl from 2-acetolactate [O'Sullivan 2001]

Protein in Streptococcus thermophilus CNRZ385: aldC (Q8L208) [Monnet 2003]
Natural substrates and products in Streptococcus thermophilus CNRZ385: (S)-2-hydroxy-2-methyl-3-oxobutanoate -> (R)-acetoin + CO2 (regulates leucine and valine biosynthesis by diverting the flux of alpha-acetolactate towards acetoin when branched-chain amino acids are present at a high concentration, involved in catabolism of pyruvate to acetoin, but less important function in vivo) [Monnet 2003]
Substrates and products in Streptococcus thermophilus CNRZ385: (S)-2-hydroxy-2-methyl-3-oxobutanoate -> (R)-acetoin + CO2 [Monnet 2003]; not: alpha-acetohydroxybutyrate [Monnet 2003]

Protein in Lactobacillus acidophilus: 5 strains generate the enzyme and 3 strains do not [Godtfredsen 1984]; 2 strains generate the enzyme and 3 strains do not [Godtfredsen 1983]
Substrates and products in Lactobacillus acidophilus: 2-Hydroxy-2-methyl-3-oxobutanoate -> (R)-3-Hydroxybutan-2-one + CO2 [Godtfredsen 1984, Godtfredsen 1983]

Protein in Micrococcus luteus: 1 strain generates the enzyme and 1 strain does not [Godtfredsen 1983]; studied in [Oshiro 1989]
Substrates and products in Micrococcus luteus: 2-Hydroxy-2-methyl-3-oxobutanoate -> (R)-3-Hydroxybutan-2-one + CO2 [Godtfredsen 1983, Oshiro 1989]

Protein in Acidobacterium aerogenes: studied in [Hill 1979]
Substrates and products in Acidobacterium aerogenes: 2-Hydroxy-2-ethyl-3-oxobutanoate -> 3-Hydroxypentan-2-one + CO2 (specifically decarboxylates the (S)-enantiomer) [Hill 1979]; 2-Hydroxy-2-methyl-3-oxobutanoate -> (R)-3-Hydroxybutan-2-one + CO2 (specifically decarboxylates the S-enantiomer, forming (R)-acetoin with inversion of configuration) [Hill 1979]

Protein in Lactococcus lactis NCDO 2118: studied in [Phalip 1994]
Natural substrates and products in Lactococcus lactis NCDO 2118: 2-Hydroxy-2-methyl-3-oxobutanoate -> ? (activation by Leu, Val and Ile) [Phalip 1994]
Substrates and products in Lactococcus lactis NCDO 2118: 2-Hydroxy-2-methyl-3-oxobutanoate -> (R)-3-Hydroxybutan-2-one + CO2 [Phalip 1994]

Protein in Lactococcus lactis subsp. diacetilactis: subsp. diacetilactis [Goelling 1988]
Substrates and products in Lactococcus lactis subsp. diacetilactis: 2-Hydroxy-2-methyl-3-oxobutanoate -> (R)-3-Hydroxybutan-2-one + CO2 [Goelling 1988]

Protein in Enterococcus durans / Lactococcus lactis subsp. lactis FD-64-D: studied in [Godtfredsen 1984]
Substrates and products in Enterococcus durans / Lactococcus lactis subsp. lactis FD-64-D: 2-Hydroxy-2-methyl-3-oxobutanoate -> (R)-3-Hydroxybutan-2-one + CO2 [Godtfredsen 1984]

Protein in Lactiplantibacillus plantarum: studied in [Godtfredsen 1984, Oshiro 1989]
Substrates and products in Lactiplantibacillus plantarum: 2-Hydroxy-2-methyl-3-oxobutanoate -> (R)-3-Hydroxybutan-2-one + CO2 [Godtfredsen 1984, Oshiro 1989]

Protein in Lactobacillus delbrueckii subsp. bulgaricus: one strain generates the enzyme and another strain does not [Godtfredsen 1984]
Substrates and products in Lactobacillus delbrueckii subsp. bulgaricus: 2-Hydroxy-2-methyl-3-oxobutanoate -> (R)-3-Hydroxybutan-2-one + CO2 [Godtfredsen 1984]

Protein in Leuconostoc mesenteroides subsp. cremoris: 2 strains generate the enzyme and 1 strain does not [Godtfredsen 1984]
Substrates and products in Leuconostoc mesenteroides subsp. cremoris: 2-Hydroxy-2-methyl-3-oxobutanoate -> (R)-3-Hydroxybutan-2-one + CO2 [Godtfredsen 1984]

Protein in Achromobacter metalcaligenes: 1 strain generates the enzyme and 2 strains do not [Godtfredsen 1983]
Substrates and products in Achromobacter metalcaligenes: 2-Hydroxy-2-methyl-3-oxobutanoate -> (R)-3-Hydroxybutan-2-one + CO2 [Godtfredsen 1983]

Protein in Aeromonas hydrophila / Brochothrix thermosphacta / Cellulomonas flavigena / Chromobacterium lividum / Corynebacterium renale / Fructilactobacillus fructivorans / Gluconobacter oxydans / Komagataeibacter xylinus / Leuconostoc mesenteroides / Niallia circulans / Paenibacillus macerans / Pseudomonas viridiflava / Rhodococcus equi / Serratia marcescens / Serratia plymuthica / Streptococcus agalactiae / Streptococcus uberis / Vibrio parahaemolyticus: studied in [Godtfredsen 1983]
Substrates and products in Aeromonas hydrophila / Brochothrix thermosphacta / Cellulomonas flavigena / Chromobacterium lividum / Corynebacterium renale / Fructilactobacillus fructivorans / Gluconobacter oxydans / Komagataeibacter xylinus / Leuconostoc mesenteroides / Niallia circulans / Paenibacillus macerans / Pseudomonas viridiflava / Rhodococcus equi / Serratia marcescens / Serratia plymuthica / Streptococcus agalactiae / Streptococcus uberis / Vibrio parahaemolyticus: 2-Hydroxy-2-methyl-3-oxobutanoate -> (R)-3-Hydroxybutan-2-one + CO2 [Godtfredsen 1983]

Protein in Aeromonas sp.: 7 strains generate the enzyme and 1 strain does not [Godtfredsen 1983]
Substrates and products in Aeromonas sp.: 2-Hydroxy-2-methyl-3-oxobutanoate -> (R)-3-Hydroxybutan-2-one + CO2 [Godtfredsen 1983]

Protein in Bacillus cereus: 8 strains generate the enzyme and 5 strains do not [Godtfredsen 1983]
Substrates and products in Bacillus cereus: 2-Hydroxy-2-methyl-3-oxobutanoate -> (R)-3-Hydroxybutan-2-one + CO2 [Godtfredsen 1983]

Protein in Bacillus licheniformis: studied in [Godtfredsen 1983, Oshiro 1989]
Substrates and products in Bacillus licheniformis: 2-Hydroxy-2-methyl-3-oxobutanoate -> (R)-3-Hydroxybutan-2-one + CO2 [Godtfredsen 1983, Oshiro 1989]

Protein in Enterobacter cloacae: 2 strains generate the enzyme and 2 strains does not [Godtfredsen 1983]
Substrates and products in Enterobacter cloacae: 2-Hydroxy-2-methyl-3-oxobutanoate -> (R)-3-Hydroxybutan-2-one + CO2 [Godtfredsen 1983]

Protein in Enterobacter sp.: 3 strains generate the enzyme and 4 strains do not [Godtfredsen 1983]
Substrates and products in Enterobacter sp.: 2-Hydroxy-2-methyl-3-oxobutanoate -> (R)-3-Hydroxybutan-2-one + CO2 [Godtfredsen 1983]

Protein in Enterococcus faecium: 2 strains generate the enzyme and 3 strains do not [Godtfredsen 1983]
Substrates and products in Enterococcus faecium: 2-Hydroxy-2-methyl-3-oxobutanoate -> (R)-3-Hydroxybutan-2-one + CO2 [Godtfredsen 1983]

Protein in Lactococcus lactis subsp. cremoris: subsp. cremoris [Godtfredsen 1983]
Substrates and products in Lactococcus lactis subsp. cremoris: 2-Hydroxy-2-methyl-3-oxobutanoate -> (R)-3-Hydroxybutan-2-one + CO2 [Godtfredsen 1983]

Protein in Paenibacillus polymyxa: NCIB 8523 [Godtfredsen 1983]
Substrates and products in Paenibacillus polymyxa: 2-Hydroxy-2-methyl-3-oxobutanoate -> (R)-3-Hydroxybutan-2-one + CO2 [Godtfredsen 1983]

Protein in Pantoea agglomerans: 4 strains generate the enzyme and 2 strains do not [Godtfredsen 1983]
Substrates and products in Pantoea agglomerans: 2-Hydroxy-2-methyl-3-oxobutanoate -> (R)-3-Hydroxybutan-2-one + CO2 [Godtfredsen 1983]

Protein in Priestia megaterium: ATCC 10778 [Godtfredsen 1983]
Substrates and products in Priestia megaterium: 2-Hydroxy-2-methyl-3-oxobutanoate -> (R)-3-Hydroxybutan-2-one + CO2 [Godtfredsen 1983]

Protein in Proteus mirabilis / Proteus vulgaris: studied in [Oshiro 1989]
Substrates and products in Proteus mirabilis / Proteus vulgaris: 2-Hydroxy-2-methyl-3-oxobutanoate -> (R)-3-Hydroxybutan-2-one + CO2 [Oshiro 1989]

Protein in Oenococcus oeni / Raoultella terrigena: studied in [Goupil-Feuillerat 1997]
Substrates and products in Oenococcus oeni / Raoultella terrigena: 2-Hydroxy-2-methyl-3-oxobutanoate -> (R)-3-Hydroxybutan-2-one + CO2 [Goupil-Feuillerat 1997]

Protein in Klebsiella aerogenes 10293: studied in [Zhao 2009]
Substrates and products in Klebsiella aerogenes 10293: (S)-2-hydroxy-2-methyl-3-oxobutanoate -> (R)-acetoin + CO2 [Zhao 2009]

Protein in Lactococcus lactis NRCIM-7590: studied in [Serebrennikov 2014]
Natural substrates and products in Lactococcus lactis NRCIM-7590: (2S)-2-hydroxy-2-methyl-3-oxobutanoate -> (3R)-3-hydroxybutan-2-one + CO2 [Serebrennikov 2014]

Protein in Acetobacter aceti IFO3288/NBRC 3288: ALDC (Q53405) (Acetobacter aceti subsp. xylinum) [Cejnar 2016]
Natural substrates and products in Acetobacter aceti IFO3288/NBRC 3288: (2S)-2-hydroxy-2-methyl-3-oxobutanoate -> (3R)-3-hydroxybutan-2-one + CO2 [Cejnar 2016]

Protein in Lactococcus lactis DX: studied in [Guo 2015]
Natural substrates and products in Lactococcus lactis DX: (2S)-2-hydroxy-2-methyl-3-oxobutanoate -> (3R)-3-hydroxybutan-2-one + CO2 [Guo 2015]

Protein in no activity in Acinetobacter sp. / no activity in Acremonium fusioides / no activity in Agrobacterium tumefaciens / no activity in Alcaligenes faecalis / no activity in Ascodesmis nigricans / no activity in Ascoidea rubescens / no activity in Aspergillus clavatus / no activity in Aspergillus niger / no activity in Aureobasidium pullulans / no activity in Bacillus sp. / no activity in Botrytis allii / no activity in Brevibacterium divaricatum / no activity in Byssochlamys fulva / no activity in Cephalosporium acremonium / no activity in Cephalosporium spinosum / no activity in Ceratocystis piceae / no activity in Chaetomella terricola / no activity in Chaetomium globosum / no activity in Chromobacterium violaceum / no activity in Chrysosporium keratinophilum / no activity in Citrobacter freundii / no activity in Clostridium acetobutyricum / no activity in Clostridium bifermentans / no activity in Clostridium histolyticum / no activity in Clostridium innocuum / no activity in Clostridium perfringens / no activity in Clostridium propionicum / no activity in Clostridium sporogenes / no activity in Coniothyrium carpaticum / no activity in Cunninghamella blakesleeana / no activity in Dipodascus aggregatus / no activity in Emericellopsis salmosynnemata / no activity in Epicoccum andropogonis / no activity in Erwinia sp. / no activity in Escherichia coli / no activity in Flavobacterium meningosepticum / no activity in Flavobacterium sp. / no activity in Fomes annosus / no activity in Geotrichum candidum / no activity in Helminthosporium solani / no activity in Hypomyces solani / no activity in Klebsiella pneumoniae / no activity in Kloeckera apiculata / no activity in Lactobacillus brevis / no activity in Lactobacillus buchneri / no activity in Lactobacillus bulgaricus / no activity in Lactobacillus helveticus / no activity in Leuconostoc citrovorum / no activity in Melanconium juglandinum / no activity in Micrococcus sp. / no activity in Monascus ruber / no activity in Monotospora brevis / no activity in Mucor mucedo / no activity in Mycobacterium phlei / no activity in Myrothecium roridum / no activity in Neurospora crassa / no activity in Oedohysterium insidens / no activity in Oidiodendron echinulatum / no activity in Paecilomyces marquandii / no activity in Penicillium brevicompactum / no activity in Penicillium patulum / no activity in Pestalotia viridis / no activity in Phoma terrestris / no activity in Phycomyces blakesleeanus / no activity in Physalospora zeicola / no activity in Pleospora herbarum / no activity in Propionibacterium freudenreichii / no activity in Propionibacterium sp. / no activity in Proteus inconstans / no activity in Proteus morganii / no activity in Pseudomonas aeruginosa / no activity in Pseudomonas fluorescens / no activity in Pseudomonas maltophilia / no activity in Rhizopus nigricans / no activity in Rhodotorula rubra / no activity in Saccharomyces fragilis / no activity in Saccharomyces pastorianus / no activity in Schizophyllum commune / no activity in Schizosaccharomyces pombe / no activity in Scopulariopsis brevicaulis / no activity in Sepedonium chrysospermum / no activity in Septoria digitalis / no activity in Sporonema hiemale / no activity in Staphylococcus epidermidis / no activity in Staphylococcus sp. / no activity in Streptococcus bovis / no activity in Streptococcus casei / no activity in Streptococcus faecalis / no activity in Streptococcus sp. / no activity in Streptococcus thermophilus / no activity in Streptomyces sp. / no activity in Syncephalastrum racemosum / no activity in Thamnidium elegans / no activity in Trichothecium roseum / no activity in Ustilago nigra / no activity in Verticillium albo-atrum / no activity in Wardomyces anomalus / no activity in Yersinia enterocolitica: 
Protein in no activity in Acinetobacter sp. / no activity in Acremonium fusioides / no activity in Agrobacterium tumefaciens / no activity in Alcaligenes faecalis / no activity in Ascodesmis nigricans / no activity in Ascoidea rubescens / no activity in Aspergillus clavatus / no activity in Aspergillus niger / no activity in Aureobasidium pullulans / no activity in Bacillus sp. / no activity in Botrytis allii / no activity in Brevibacterium divaricatum / no activity in Byssochlamys fulva / no activity in Cephalosporium acremonium / no activity in Cephalosporium spinosum / no activity in Ceratocystis piceae / no activity in Chaetomella terricola / no activity in Chaetomium globosum / no activity in Chromobacterium violaceum / no activity in Chrysosporium keratinophilum / no activity in Citrobacter freundii / no activity in Clostridium acetobutyricum / no activity in Clostridium bifermentans / no activity in Clostridium histolyticum / no activity in Clostridium innocuum / no activity in Clostridium perfringens / no activity in Clostridium propionicum / no activity in Clostridium sporogenes / no activity in Coniothyrium carpaticum / no activity in Cunninghamella blakesleeana / no activity in Dipodascus aggregatus / no activity in Emericellopsis salmosynnemata / no activity in Epicoccum andropogonis / no activity in Erwinia sp. / no activity in Escherichia coli / no activity in Flavobacterium meningosepticum / no activity in Flavobacterium sp. / no activity in Fomes annosus / no activity in Geotrichum candidum / no activity in Helminthosporium solani / no activity in Hypomyces solani / no activity in Klebsiella pneumoniae / no activity in Kloeckera apiculata / no activity in Lactobacillus brevis / no activity in Lactobacillus buchneri / no activity in Lactobacillus bulgaricus / no activity in Lactobacillus helveticus / no activity in Leuconostoc citrovorum / no activity in Melanconium juglandinum / no activity in Micrococcus sp. / no activity in Monascus ruber / no activity in Monotospora brevis / no activity in Mucor mucedo / no activity in Mycobacterium phlei / no activity in Myrothecium roridum / no activity in Neurospora crassa / no activity in Oedohysterium insidens / no activity in Oidiodendron echinulatum / no activity in Paecilomyces marquandii / no activity in Penicillium brevicompactum / no activity in Penicillium patulum / no activity in Pestalotia viridis / no activity in Phoma terrestris / no activity in Phycomyces blakesleeanus / no activity in Physalospora zeicola / no activity in Pleospora herbarum / no activity in Propionibacterium freudenreichii / no activity in Propionibacterium sp. / no activity in Proteus inconstans / no activity in Proteus morganii / no activity in Pseudomonas aeruginosa / no activity in Pseudomonas fluorescens / no activity in Pseudomonas maltophilia / no activity in Rhizopus nigricans / no activity in Rhodotorula rubra / no activity in Saccharomyces fragilis / no activity in Saccharomyces pastorianus / no activity in Schizophyllum commune / no activity in Schizosaccharomyces pombe / no activity in Scopulariopsis brevicaulis / no activity in Sepedonium chrysospermum / no activity in Septoria digitalis / no activity in Sporonema hiemale / no activity in Staphylococcus epidermidis / no activity in Staphylococcus sp. / no activity in Streptococcus bovis / no activity in Streptococcus casei / no activity in Streptococcus faecalis / no activity in Streptococcus sp. / no activity in Streptococcus thermophilus / no activity in Streptomyces sp. / no activity in Syncephalastrum racemosum / no activity in Thamnidium elegans / no activity in Trichothecium roseum / no activity in Ustilago nigra / no activity in Verticillium albo-atrum / no activity in Wardomyces anomalus / no activity in Yersinia enterocolitica: studied in [Godtfredsen 1983]

Protein in no activity in Lactobacillus fermentum: ATCC 9338 [Godtfredsen 1983]

Protein in no activity in Lactococcus lactis subsp. lactis bv. diacetylactis strain B2103/74: studied in [Serebrennikov 2014]

References:
[Goelling 1988] Goelling, D.; Stahl, U. Cloning and expression of an alpha-acetolactate decarboxylase gene from Streptococcus lactis subsp. diacetylactis in Escherichia coli (1988), Appl. Environ. Microbiol., 54, 1889-1891.
[Crout 1988] Crout, D.H.G.; Rathbone, D.L. Biotransformations with acetolactate decarboxylase: unusual conversions of both substrate enantiomers into products of high optical purity (1988), J. Chem. Soc. Chem. Commun., 1988, 98-99.
[Godtfredsen 1984] Godtfredsen, S.E.; Rasmussen, A.M.; Ottesen, M.; Rafn, P.; Peitersen, N. Occurence of alpha-acetolactate decarboxylases among lactic acid bacteria and their utilization for maturation of beer (1984), Appl. Microbiol. Biotechnol., 20, 23-28.
[Godtfredsen 1983] Godtfredsen, S.E.; Lorck, H.; Sigsgaard, P. On the occurrence of alpha-acetolactate decarboxylases among microorganisms (1983), Carlsberg Res. Commun., 48, 239-247.
[Hill 1979] Hill, R.K.; Sawada, S.; Arfin, S.M. Stereochemistry of valine and isoleucine biosynthesis. IV. Synthesis, configuration, and enzymatic specificity of alpha-acetolactate and alpha-aceto-alpha-hydroxybutyrate (1979), Bioorg. Chem., 8, 175-189.
[Oshiro 1989] Oshiro, T.; Aisaka, K.; Uwajima, T. Purification and characterization of alpha-acetolactate decarboxylase from Brevibacterium acetylicum (1989), Agric. Biol. Chem., 53, 1913-1918.
[Goupil-Feuillerat 1997] Goupil-Feuillerat, N.; Cocaign-Bousquet, M.; Godon, J.J.; Ehrlich, S.D.; Renault, P. Dual role of alpha-acetolactate decarboxylase in Lactococcus lactis subsp. lactis (1997), J. Bacteriol., 179, 6285-6293.
[Phalip 1994] Phalip, V.; Monnet, C.; Schmitt, P.; Renault, P.; Godon, J.J.; Divies, C. Purification and properties of the alpha-acetolactate decarboxylase from Lactococcus lactis subsp. lactis NCDO 2118 (1994), FEBS Lett., 351, 95-99.
[Drake 1987] Drake, A.F.; Siligardi, G.; Crout, D.H.G.; Rathbone, D.L. Applications of vibrational infrared circular dichroism to biological problems: stereochemistry of proton exchange in acetoin (3-hydroxybutan-2-one) catalyzed by acetolactate decarboxylase (1987), J. Chem. Soc. Chem. Commun., 1987, 1834-1835.
[Yamano 1994a] Yamano, S.; Tanaka, J.; Inoue, T. Cloning and expression of the gene encoding alpha-acetolactate decarboxylase from Acetobacter aceti ssp. xylinum in brewer's yeast (1994), J. Biotechnol., 32, 165-171.
[Yamano 1994b] Yamano, S.; Kondo, K.; Tanaka, J.; Inoue, T. Construction of a brewer's yeast having alpha-acetolactate decarboxylase gene from Acetobacter aceti ssp. xylinum integrated in the genome (1994), J. Biotechnol., 32, 173-178.
[Dulieu 2000] Dulieu, C.; Moll, M.; Boudrant, J.; Poncelet, D. Improved performances and control of beer fermentation using encapsulated alpha-acetolactate decarboxylase and modeling (2000), Biotechnol. Prog., 16, 958-965.
[O'Sullivan 2001] O'Sullivan, S.M.; Condon, S.; Cogan, T.M.; Sheehan, D. Purification and characterisation of acetolactate decarboxylase from Leuconostoc lactis NCW1 (2001), FEMS Microbiol. Lett., 194, 245-249.
[Monnet 2003] Monnet, C.; Nardi, M.; Hols, P.; Gulea, M.; Corrieu, G.; Monnet, V. Regulation of branched-chain amino acid biosynthesis by alpha-acetolactate decarboxylase in Streptococcus thermophilus (2003), Lett. Appl. Microbiol., 36, 399-405.
[Fuchs 2007] Fuchs, S.; Pane-Farre, J.; Kohler, C.; Hecker, M.; Engelmann, S. Anaerobic gene expression in Staphylococcus aureus (2007), J. Bacteriol., 189, 4275-4289.
[Zhao 2009] Zhao, L.; Bao, Y.; Wang, J.; Liu, B.; An, L. Optimization and mechanism of diacetyl accumulation by Enterobacter aerogenes mutant UV-3 (2009), World J. Microbiol. Biotechnol., 25, 57-64.
[Nielsen 2010] Nielsen, D.R.; Yoon, S.H.; Yuan, C.J.; Prather, K.L. Metabolic engineering of acetoin and meso-2, 3-butanediol biosynthesis in E. coli (2010), Biotechnol. J., 5, 274-284.
[Zhang 2015] Zhang, X.; Rao, Z.; Li, J.; Zhou, J.; Yang, T.; Xu, M.; Bao, T.; Zhao, X. Improving the acidic stability of Staphylococcus aureus alpha-acetolactate decarboxylase in Bacillus subtilis by changing basic residues to acidic residues (2015), Amino Acids, 47, 707-717 .
[Serebrennikov 2014] Serebrennikov, V.; Kotova, L.; Glazunov, A. alpha-Acetolactate overexpression from glucose in the diacetyl producer Lactococcus lactis ssp. lactis bv. diacetylactis B2103, a natural mutant lacking alpha-acetolactate decarboxylase (2014), Appl. Biochem. Microbiol., 50, 689-700 .
[Ji 2018] Ji, F.; Li, M.; Feng, Y.; Wu, S.; Wang, T.; Pu, Z.; Wang, J.; Yang, Y.; Xue, S.; Bao, Y. Structural and enzymatic characterization of acetolactate decarboxylase from Bacillus subtilis (2018), Appl. Microbiol. Biotechnol., 102, 6479-6491 .
[Shen 2016] Shen, X.; Liu, D.; Liu, J.; Wang, Y.; Xu, J.; Yang, Z.; Guo, T.; Niu, H.; Ying, H. Enhanced production of butanol and acetoin by heterologous expression of an acetolactate decarboxylase in Clostridium acetobutylicum (2016), Biores. Technol., 216, 601-606 .
[Cejnar 2016] Cejnar, R.; Hlozkova, K.; Kotrba, P.; Dostalek, P. Surface-engineered Saccharomyces cerevisiae displaying alpha-acetolactate decarboxylase from Acetobacter aceti ssp xylinum (2016), Biotechnol. Lett., 38, 2145-2151 .
[Guo 2015] Guo, Y.; Pan, D.; Ding, H.; Wu, Z.; Sun, Y.; Zeng, X. Purification and characterization of alpha-acetolactate decarboxylase (ALDC) from newly isolated Lactococcus lactis DX (2015), J. Sci. Food Agric., 95, 1655-1661 .